MDM2
Type: protein
Organism: Homo sapiens
Identifier: Q00987
Protein name: E3 ubiquitin-protein ligase Mdm2

Curated causal relations that act on it:
- MDM4 (Protein Mdm4) stabilizes MDM2 (indirect).
  Evidence (PMID 15735705; Homo sapiens): Mdm2 and mdmx function as cellular regulators of the p53 tumor suppressor protein. Intriguingly, the activities of these proteins are interdependent;mdmx stabilizes mdm2, enabling its activities towards p53
- ARRB2 (Beta-arrestin-2) stabilizes MDM2 by binding.
  Evidence (PMID 12488444; Homo sapiens, SAOS-2 cell): Our current results demonstrated that the binding of Mdm2 to beta-arrestin 2 was significantly enhanced by stimulation of GPCRs. Activation of GPCRs led to formation of a ternary complex of Mdm2, beta-arrestin 2, and GPCRs and thus recruited Mdm2 to GPCRs at plasma membrane. Moreover, the binding of beta-arrestin 2 to Mdm2 suppressed the self-ubiquitination of Mdm2 and consequently reduced the Mdm2-mediated p53 degradation and ubiquitination.
- DAXX (Death domain-associated protein 6) up-regulates MDM2 by binding.
  Evidence (PMID 23405218; Homo sapiens): The optimal function of mdm2 requires daxx, which stabilizes mdm2 through the deubiquitinase hausp/usp7 and also directly promotes mdm2's ubiquitin ligase activity towards p53.
- MDM4 (Protein Mdm4) stabilizes MDM2 by binding.
  Evidence (PMID 10218570; Homo sapiens): MDM2 has been shown to be degraded by the ubiquitin-proteasome pathway, while MDMX was a stable protein. Interaction of MDMX with MDM2 through the C-terminal RING finger domains resulted in inhibiting degradation of MDM2. These data indicate that MDMX functions as a regulator of MDM2.
- RFWD3 (E3 ubiquitin-protein ligase RFWD3) up-regulates the activity of MDM2 by binding.
  Evidence (PMID 20173098; Homo sapiens, NCI-H1299 cell): RFWD3 is a positive regulator of p53 abundance and regulates the G1 checkpoint in response to IR. We found that an E3 ubiquitin ligase RFWD3 (RNF201/FLJ10520) forms a complex with Mdm2 and p53 to synergistically ubiquitinate p53 and is required to stabilize p53 in the late response to DNA damage.
- TRIM28 (Transcription intermediary factor 1-beta) up-regulates the activity of MDM2 by binding.
  Evidence (PMID 16107876; Homo sapiens, HEK-293 cell; 2): we present evidence that MDM2 interacts with the nuclear corepressor KAP1. MDM2 interaction with nuclear corepressor KAP1 contributes to p53 inactivation.
- PP1 (protein family: PPP1CC, PPP1CA, PPP1CB) stabilizes MDM2 by dephosphorylation at Ser370 (KKTIVNDsRESCVEE).
  Evidence (PMID 23277204; Homo sapiens, U2-OS cell): Three phosphorylation sites identified are Ser342, Ser367, and Ser403. In the present study, we identify protein phosphatase 1 (PP1) as a negative regulator in the p53 signaling pathway. PP1 directly interacts with Mdmx and specifically dephosphorylates Mdmx at Ser367. The dephosphorylation of Mdmx increases its stability and thereby inhibits p53 activity.
- PPM1D (Protein phosphatase 1D) up-regulates MDM2 by dephosphorylation at Ser395 (SQESEDYsQPSTSSS).
  Evidence (PMID 17936559; Homo sapiens): Wip1 interacts with and dephosphorylates mdm2 at serine 395, a site phosphorylated by the atm kinase. Dephosphorylated mdm2 has increased stability and affinity for p53, facilitating p53 ubiquitination and degradation.
- PPP1CA (Serine/threonine-protein phosphatase PP1-alpha catalytic subunit) stabilizes MDM2 by dephosphorylation at Ser370 (KKTIVNDsRESCVEE).
  Evidence (PMID 23277204; Homo sapiens, U2-OS cell): Three phosphorylation sites identified are Ser342, Ser367, and Ser403. In the present study, we identify protein phosphatase 1 (PP1) as a negative regulator in the p53 signaling pathway. PP1 directly interacts with Mdmx and specifically dephosphorylates Mdmx at Ser367. The dephosphorylation of Mdmx increases its stability and thereby inhibits p53 activity.
- PPP1CB (Serine/threonine-protein phosphatase PP1-beta catalytic subunit) stabilizes MDM2 by dephosphorylation at Ser370 (KKTIVNDsRESCVEE).
  Evidence (PMID 23277204; Homo sapiens): Three phosphorylation sites identified are Ser342, Ser367, and Ser403. In the present study, we identify protein phosphatase 1 (PP1) as a negative regulator in the p53 signaling pathway. PP1 directly interacts with Mdmx and specifically dephosphorylates Mdmx at Ser367. The dephosphorylation of Mdmx increases its stability and thereby inhibits p53 activity.
- PPP1CC (Serine/threonine-protein phosphatase PP1-gamma catalytic subunit) stabilizes MDM2 by dephosphorylation at Ser370 (KKTIVNDsRESCVEE).
  Evidence (PMID 23277204; Homo sapiens, U2-OS cell): Three phosphorylation sites identified are Ser342, Ser367, and Ser403. In the present study, we identify protein phosphatase 1 (PP1) as a negative regulator in the p53 signaling pathway. PP1 directly interacts with Mdmx and specifically dephosphorylates Mdmx at Ser367. The dephosphorylation of Mdmx increases its stability and thereby inhibits p53 activity.
- PPP2CA (Serine/threonine-protein phosphatase 2A catalytic subunit alpha isoform) up-regulates the activity of MDM2 by dephosphorylation at Thr216 (RSSSSEStGTPSNPD).
  Evidence (PMID 11983168; Mus musculus): cyclin G also binds in vivo and in vitro to Mdm2 and markedly stimulates the ability of PP2A to dephosphorylate Mdm2 at T216. Consistent with these data, cyclin G null cells have both Mdm2 that is hyperphosphorylated at T216 and markedly higher levels of p53 protein when compared to wild-type cells
- PPP2CB (Serine/threonine-protein phosphatase 2A catalytic subunit beta isoform) up-regulates the activity of MDM2 by dephosphorylation at Thr216 (RSSSSEStGTPSNPD).
  Evidence (PMID 11983168; Mus musculus): cyclin G also binds in vivo and in vitro to Mdm2 and markedly stimulates the ability of PP2A to dephosphorylate Mdm2 at T216. Consistent with these data, cyclin G null cells have both Mdm2 that is hyperphosphorylated at T216 and markedly higher levels of p53 protein when compared to wild-type cells
- PPP2CB (Serine/threonine-protein phosphatase 2A catalytic subunit beta isoform) up-regulates MDM2 by dephosphorylation at Thr216 (RSSSSEStGTPSNPD).
  Evidence (PMID 11983168; Homo sapiens): Cyclin g also binds in vivo and in vitro to mdm2 and markedly stimulates the ability of pp2a to dephosphorylate mdm2 at t216. Our data imply that the function of cyclin g is to serve as a negative regulator of p53 by activating mdm2 through dephosphorylation.
- USP7 (Ubiquitin C-terminal hydrolase 7) up-regulates MDM2 by deubiquitination.
  Evidence (PMID 16082221; Homo sapiens): Subsequently, hausp was shown to deubiquitinate mdm2 and mdmx, thereby stabilizing these proteins.
- AKT (protein family: AKT1, AKT2, AKT3) up-regulates the activity of MDM2 by phosphorylation at Ser188 (RKRHKSDsISLSFDE), Ser186 (RQRKRHKsDSISLSF), Ser166 (SSRRRAIsETEENSD).
  Evidence (PMID 15169778; Homo sapiens): Stabilization of mdm2 via decreased ubiquitination is mediated by protein kinase b/akt-dependent phosphorylationhere we show that pkb inhibits mdm2 self-ubiquitination via phosphorylation of mdm2 on ser(166) and ser(188)
  Evidence (PMID 11504915; Homo sapiens): Mitogen-induced activation of phosphatidylinositol 3-kinase (pi3-kinase) and its downstream target, the akt/pkb serine-threonine kinase, results in phosphorylation of mdm2 on serine 166 and serine 186. Phosphorylation on these sites is necessary for translocation of mdm2 from the cytoplasm into the nucleus.Both akt expression and serum treatment induced phosphorylation of mdm2 at ser186.
  Evidence (PMID 15169778; Homo sapiens): Stabilization of mdm2 via decreased ubiquitination is mediated by protein kinase b/akt-dependent phosphorylation.
- AKT1 (RAC-alpha serine/threonine-protein kinase) stabilizes MDM2 by phosphorylation at Ser166 (SSRRRAIsETEENSD).
  Evidence (PMID 15169778; Homo sapiens): Stabilization of mdm2 via decreased ubiquitination is mediated by protein kinase b/akt-dependent phosphorylation.
  Evidence (PMID 11504915; Homo sapiens): Mitogen-induced activation of phosphatidylinositol 3-kinase (pi3-kinase) and its downstream target, the akt/pkb serine-threonine kinase, results in phosphorylation of mdm2 on serine 166 and serine 186. Phosphorylation on these sites is necessary for translocation of mdm2 from the cytoplasm into the nucleus.Both akt expression and serum treatment induced phosphorylation of mdm2 at ser186.
- AKT1 (RAC-alpha serine/threonine-protein kinase) up-regulates the activity of MDM2 by phosphorylation at Ser186 (RQRKRHKsDSISLSF).
  Evidence (PMID 11504915; Homo sapiens): Mitogen-induced activation of phosphatidylinositol 3-kinase (pi3-kinase) and its downstream target, the akt/pkb serine-threonine kinase, results in phosphorylation of mdm2 on serine 166 and serine 186. Phosphorylation on these sites is necessary for translocation of mdm2 from the cytoplasm into the nucleus.Both akt expression and serum treatment induced phosphorylation of mdm2 at ser186.
- AKT1 (RAC-alpha serine/threonine-protein kinase) up-regulates MDM2 by phosphorylation at Ser188 (RKRHKSDsISLSFDE).
  Evidence (PMID 15169778; Homo sapiens, kidney): Stabilization of mdm2 via decreased ubiquitination is mediated by protein kinase b/akt-dependent phosphorylationhere we show that pkb inhibits mdm2 self-ubiquitination via phosphorylation of mdm2 on ser(166) and ser(188)
- AKT2 (RAC-beta serine/threonine-protein kinase) up-regulates the activity of MDM2 by phosphorylation at Ser186 (RQRKRHKsDSISLSF).
  Evidence (PMID 11504915; Homo sapiens, MCF-7 cell): Mitogen-induced activation of phosphatidylinositol 3-kinase (pi3-kinase) and its downstream target, the akt/pkb serine-threonine kinase, results in phosphorylation of mdm2 on serine 166 and serine 186. Phosphorylation on these sites is necessary for translocation of mdm2 from the cytoplasm into the nucleus.. Both akt expression and serum treatment induced phosphorylation of mdm2 at ser186.
- AKT2 (RAC-beta serine/threonine-protein kinase) stabilizes MDM2 by phosphorylation at Ser166 (SSRRRAIsETEENSD).
  Evidence (PMID 11504915; Homo sapiens): Mitogen-induced activation of phosphatidylinositol 3-kinase (pi3-kinase) and its downstream target, the akt/pkb serine-threonine kinase, results in phosphorylation of mdm2 on serine 166 and serine 186. Phosphorylation on these sites is necessary for translocation of mdm2 from the cytoplasm into the nucleus.. Both akt expression and serum treatment induced phosphorylation of mdm2 at ser186.
- CSK (Tyrosine-protein kinase CSK) up-regulates the activity of MDM2 by phosphorylation at Tyr281 (EVYQVTVyQAGESDT), Tyr302 (PEISLADyWKCTSCN).
  Evidence (PMID 25624478; Homo sapiens): Here we show that activated c-Src kinase phosphorylates Y281 and Y302 of Mdm2, resulting in an increase in Mdm2 stability and its association with Ubc12, the E2 enzyme of the neddylating complex.
- DAPK3 (Death-associated protein kinase 3) stabilizes MDM2 by phosphorylation at Ser166 (SSRRRAIsETEENSD).
  Evidence (PMID 15001356; Homo sapiens): Zip kinase was able to phosphorylate mdm2 at ser166, a site previously reported to be modified by akt kinase, thus demonstrating that zip kinase is a bona fide mdm2-binding protein.
- MAPKAPK2 (MAP kinase-activated protein kinase 2) stabilizes MDM2 by phosphorylation at Ser166 (SSRRRAIsETEENSD).
  Evidence (PMID 15688025; Homo sapiens): Hdm2 phosphorylation by mapkap kinase 2 enhances hdm2 activity and promote the degradation of p53.
- PAK6 (Serine/threonine-protein kinase PAK 6) up-regulates the activity of MDM2 by phosphorylation at Thr158 (HLVSRPStSSRRRAI), Ser186 (RQRKRHKsDSISLSF).
  Evidence (PMID 23132866; Homo sapiens, HEK-293 cell): We also showed that PAK6 phosphorylates Mdm2 on Thr-158 and Ser-186, which is critical for AR ubiquitin-mediated degradation.
- PIM (protein family: PIM1, PIM3, PIM2) up-regulates MDM2 by phosphorylation at Ser166 (SSRRRAIsETEENSD), Ser186 (RQRKRHKsDSISLSF).
  Evidence (PMID 18467333; Homo sapiens, lymphoma cell): Additionally, the pim kinases phosphorylate mdm2 in vitro and in cultured cells at ser166 and ser186, two previously identified targets of other signaling pathways, including akt.
- PIM1 (Serine/threonine-protein kinase pim-1) stabilizes MDM2 by phosphorylation at Ser166 (SSRRRAIsETEENSD).
  Evidence (PMID 18467333; Homo sapiens): Additionally, the pim kinases phosphorylate mdm2 in vitro and in cultured cells at ser166 and ser186, two previously identified targets of other signaling pathways, including akt.
- PIM1 (Serine/threonine-protein kinase pim-1) up-regulates MDM2 by phosphorylation at Ser186 (RQRKRHKsDSISLSF).
  Evidence (PMID 18467333; Homo sapiens, lymphoma cell): Additionally, the pim kinases phosphorylate mdm2 in vitro and in cultured cells at ser166 and ser186, two previously identified targets of other signaling pathways, including akt.
- PLK1 (Serine/threonine-protein kinase PLK1) up-regulates MDM2 by phosphorylation at Ser260 (SLDSEDYsLSEEGQE).
  Evidence (PMID 12383858; Homo sapiens): Here we show that the oncogenic and cell cycle-regulatory protein kinase, polo-like kinase-1 (plk1), phosphorylates mdm2 at one of these residues, ser260, and stimulates mdm2-mediated turnover of p53. These data are consistent with the idea that deregulation of plk1 during tumourigenesis may help suppress p53 function.
  Evidence (PMID 19833129; Homo sapiens): Polo-like kinase-1 phosphorylates mdm2 at ser260 and stimulates mdm2-mediated p53 turnover.
- TTK (Dual specificity protein kinase TTK) up-regulates the activity of MDM2 by phosphorylation at Thr4 (tNMSVPTD), Thr306 (LADYWKCtSCNEMNP).
  Evidence (PMID 26531827; Homo sapiens): In support, the MDM2 Ser307 to Ala mutant was less stable than the wild-type protein when coexpressed with hMps1 (Supplementary Figure S2B and C). hMps1 promotes MDM2-mediated H2B ubiquitination. (A) wild-type but not kinase-dead mutant hMps1 promotes MDM2-mediated H2B ubiquitination. 293T cells were transfected with the indicated plasmids and lysates were prepared for the Ni-NTA bead pulldown assay. 46999999="S307A"} MDM2 Thr4 and Thr306 are phosphorylated by hMps1 upon oxidative stress.
  Evidence (PMID 26531827; Homo sapiens): (D and E) MDM2 was phosphorylated by hMps1 at Thr4, Thr306 and Ser307 in vitro. In support, the MDM2 Ser307 to Ala mutant was less stable than the wild-type protein when coexpressed with hMps1 (Supplementary Figure S2B and C). hMps1 promotes MDM2-mediated H2B ubiquitination. (A) wild-type but not kinase-dead mutant hMps1 promotes MDM2-mediated H2B ubiquitination. 293T cells were transfected with the indicated plasmids and lysates were prepared for the Ni-NTA bead pulldown assay. 46999999="S307A"}
- BCL3 (B-cell lymphoma 3 protein) increases the expression of MDM2 by transcriptional regulation (indirect).
  Evidence (PMID 16384933; Homo sapiens): One mechanism by which this inhibition occurs is through bcl-3-mediated induction of the p53 inhibitor hdm2. Both stable and transient overexpression of bcl-3 leads to increased hdm2 expression, and small interfering rna (sirna)-mediated knockdown of bcl-3 blocks expression of hdm2. ( articolo-abstract)
- ELF4 (ETS-related transcription factor Elf-4) increases the expression of MDM2 by transcriptional regulation (indirect).
  Evidence (PMID 19380490; Homo sapiens): We found that elf4/mef activates mdm2 expression
- NfKb-p65/p50 (complex: NFKB1, RELA) increases the expression of MDM2 by transcriptional regulation (indirect).
  Evidence (PMID 20921405; Homo sapiens): Nf-kb activation following t-cell receptor engagement induces the expression of mdm2 through interaction with nf-kb sites in its p1 promoter
- SRSF2 (Serine/arginine-rich splicing factor 2) increases the expression of MDM2 by transcriptional regulation.
  Evidence (PMID 27524244; Homo sapiens): Using MDM2 P1 and P2 promoter-reporter systems, we screened clones regulating MDM2 transcriptions in a p53-independent manner by overexpression. Nine clones from the screening library showed enhanced MDM2 promoter activity and MDM2 expression in p53-deficient HCT116 cells. Among them, six clones, including NTRK2, GNA15, SFRS2, EIF5A, ELAVL1, and YWHAB mediated MAPK signaling for expressing MDM2.
- TP53 (Cellular tumor antigen p53) increases the expression of MDM2 by transcriptional regulation (indirect).
  Evidence (PMID 7958853; Mus musculus): The p53 tumor suppressor protein trans-activates mdm2 itself, which is therefore considered a component of a p53 negative feedback loop.
- NEDD4 (E3 ubiquitin-protein ligase NEDD4) stabilizes MDM2 by ubiquitination.
  Evidence (PMID 25088038; Homo sapiens): NEDD4 promotes MDM2 ubiquitination in a dose- and time-dependent manner, whereas depletion of NEDD4 reduced the half-life of endogenous MDM2 [ xref ].
- Ub:E2 (complex: E2 conjugating enzyme, Ubiquitin) up-regulates the activity of MDM2 by ubiquitination.
  Evidence (PMID 34199813; Homo sapiens): The ubiquitination process is mediated sequentially by three classes of enzymes consisting of a Ub-activating enzyme E1, a Ub-conjugating enzyme E2, and a Ub ligase E3. Ub is first activated by E1 in an adenosine 5′-triphosphate (ATP)-dependent manner t
- FHIT (Bis(5'-adenosyl)-triphosphatase) down-regulates MDM2 (indirect).
  Evidence (PMID 15313915; Homo sapiens, lung cancer cell): We found that this synergistic inhibition of tumor cell growth corresponded with the fhit-mediated inactivation of mdm2, which thereby blocked the association of mdm2 with p53, thus stabilizing the p53 protein.
- FBXO31 (F-box only protein 31) destabilizes MDM2 by binding.
  Evidence (PMID 29343641; Homo sapiens, HEK-293T cell): FBXO31 serves as the substrate-recognition component of the SKP/Cullin/F-box protein class of E3 ubiquitin ligases and has been shown to direct degradation of pivotal cell-cycle regulatory proteins including cyclin D1 and the p53 antagonist MDM2.
- G3BP2 (Ras GTPase-activating protein-binding protein 2) down-regulates the activity of MDM2 by binding.
  Evidence (PMID 17297477; Homo sapiens, HEK-293T cell): G3BP2 binds to MDM2 and decreases its E3 ligase activity. The G3BP2 isoform additionally associated with murine double minute 2 (MDM2), a negative regulator of p53. G3BP2 expression resulted in significant reduction in MDM2-mediated p53 ubiquitylation and degradation.
- NUMB (Protein numb homolog) down-regulates MDM2 by binding.
  Evidence (PMID 20940030; Homo sapiens): Numb interacts with mdm2, and inhibits its ubiquitin-ligase function on tp53 (which in itself is inhibitory for tp53), thus numb activates (b) tp53
- PYHIN1 (Pyrin and HIN domain-containing protein 1) destabilizes MDM2 by binding.
  Evidence (PMID 16479015; Homo sapiens, MDA-MB-468 cell): Here, we show that IFIXalpha1 downregulates HDM2, a principal negative regulator of p53, at the posttranslational level. IFIXalpha1 destabilizes HDM2 protein and promotes its ubiquitination. The E3 ligase activity of HDM2 appears to be required for this IFIXalpha1 effect. Importantly, HDM2 downregulation is required for the IFIXalpha1-mediated increase of p53 protein levels, transcriptional activity, and nuclear localization, suggesting that IFIXalpha1 positively regulates p53 by acting as a negative regulator of HDM2.
- Serdemetan (chemical) down-regulates MDM2 by chemical inhibition.
  Evidence (Other; Homo sapiens; Selleck)
- nutlin-3A (chemical) down-regulates MDM2 by chemical inhibition.
  Evidence (Other; Homo sapiens; Selleck)
- PDXP (Chronophin) down-regulates the activity of MDM2 by dephosphorylation at Ser166 (SSRRRAIsETEENSD).
  Evidence (PMID 33414453; Homo sapiens): Considering the roles of NF2 in actin dynamics and Mdm2 regulation - , , , it is noteworthy to elucidate whether interaction of PLPP and CIN with NF2 modulates actin dynamics and Mdm2 degradation in neuronal excitability. Recently, we have reported that PLPP and CIN dephosphorylates Mdm2 at S166 site in activity dependent manners, which inhibits Mdm2 mediated PSD95 degradation by facilitating Mdm2 ubiquitination 38.
- PPM1D (Protein phosphatase 1D) destabilizes MDM2 by dephosphorylation at Ser395 (SQESEDYsQPSTSSS).
  Evidence (PMID 17936559; Homo sapiens): Here we show that the wild-type p53-induced phosphatase 1 (Wip1), or PPM1D, downregulates p53 protein levels by stabilizing Mdm2 and facilitating its access to p53. Wip1 interacts with and dephosphorylates Mdm2 at serine 395, a site phosphorylated by the ATM kinase.
- ABL1 (Tyrosine-protein kinase ABL1) down-regulates MDM2 by phosphorylation at Tyr276 (SDEDDEVyQVTVYQA), Tyr405 (STSSSIIySSQEDVK).
  Evidence (PMID 21081495; Homo sapiens): Mdm2 has three known c-abl phosphorylation sites (tyr276, tyr394, and tyr405)these data show that c-abl is important for reducing mdm2 and mdmx protein levels after genotoxic stress and suggest another cellular mechanism for the stabilization and activation of p53.
- ABL1 (Tyrosine-protein kinase ABL1) down-regulates the activity of MDM2 by phosphorylation at Tyr394 (QSQESEDySQPSTSS).
  Evidence (PMID 12110584; Homo sapiens): C-abl binds and phosphorylates mdm2 in vivo and in vitro;phosphorylation of mdm2 by c-abl impairs the inhibition of p53 by mdm2.
- ATM (Serine-protein kinase ATM) down-regulates the activity of MDM2 by phosphorylation at Ser386 (DDKITQAsQSQESED), Ser429 (KEESVESsLPLNAIE), Ser395 (SQESEDYsQPSTSSS).
  Evidence (PMID 19816404; Homo sapiens, HEK-293 cell): These data indicate that atm is responsible for directly phosphorylating s386 and s429 after dna damagemdm2 phosphorylation inhibits p53 poly ubiquitination
  Evidence (PMID 12383858; in vitro): Dephosphorylation stabilizes mdm2 and increases its affinity for p53, inducing p53 degredation. ;phosphorylated s260 and s395 ands260d and s395d mutant peptides inhibited binding of binding of a specific monoclonal antibody raised to mdm2. Phosphorylation of mdm2 regulates p53 degradation.
  Evidence (PMID 17936559; Homo sapiens, SAOS-2 cell): Dephosphorylation stabilizes mdm2 and increases its affinity for p53, inducing p53 degredation. ;phosphorylated s260 and s395 ands260d and s395d mutant peptides inhibited binding of binding of a specific monoclonal antibody raised to mdm2. Phosphorylation of mdm2 regulates p53 degradation.
  Evidence (PMID 11331603; Homo sapiens, NCI-H1299 cell): Atm phosphorylates mdm2 on s395 in vitro. Moreover, s395 appears to be phosphorylated in an atm-dependent manner in vivo the precise mechanism through which s395 phosphorylation attenuates mdm2 function is unclear.
- ATR (Serine/threonine-protein kinase ATR) down-regulates the activity of MDM2 by phosphorylation at Ser407 (SSSIIYSsQEDVKEF).
  Evidence (PMID 14654783; Homo sapiens, NCI-H1299 cell): We found that a major kinase responsible for s407 phosphorylation is atrs407 phosphorylation of mdm2 by atr reduces mdm2-dependent export of p53 from nuclei to cytoplasm.
- BTK (Tyrosine-protein kinase BTK) down-regulates the activity of MDM2 by phosphorylation.
  Evidence (PMID 29290977; Homo sapiens): Phosphorylation of MDM2 by BTK suppresses its ubiquitination activity.
- CHKA (Choline kinase alpha) destabilizes MDM2 by phosphorylation.
  Evidence (PMID 20708156; Homo sapiens): The data presented here provides evidence for a molecular mechanism by which CKI-dependent phosphorylation of Mdm2 at multiple sites triggers SCF β-TRCP -mediated Mdm2 destruction ( xref ).
- CSNK1D (Casein kinase I isoform delta) down-regulates MDM2 by phosphorylation at Ser253 (SVEFEVEsLDSEDYS), Ser246 (DSVSDQFsVEFEVES), Ser262 (DSEDYSLsEEGQELS), Ser121 (ESSDSGTsVSENRCH), Ser118 (NQQESSDsGTSVSEN).
  Evidence (PMID 20708156; Homo sapiens): Cki phosphorylates mdm2 at multiple sites to trigger mdm2/beta-trcp1 interactionbeta-trcp promotes mdm2 turnover and ubiquitination
  Evidence (PMID 12167711; Homo sapiens): Hypophosphorylation of mdm2 augments p53 stability.
  Evidence (PMID 20708156; Homo sapiens): Phosphorylation by casein kinase i promotes the turnover of the mdm2 oncoprotein via the scf(beta-trcp) ubiquitin ligase.
- CSNK1D (Casein kinase I isoform delta) down-regulates the activity of MDM2 by phosphorylation at Ser269 (SEEGQELsDEDDEVY).
  Evidence (PMID 12167711; Homo sapiens): Hypophosphorylation of mdm2 augments p53 stability.
- HIPK2 (Homeodomain-interacting protein kinase 2) down-regulates the activity of MDM2 by phosphorylation.
  Evidence (PMID 16212962; Homo sapiens): HIPK2 inhibits both MDM2 gene and protein by, respectively, p53-dependent and independent regulations. This p53-independent effect is likely mediated by HIPK2 catalytic activity and we found that HIPK2 phosphorylates MDM2 in vitro.
- TRIM13 (E3 ubiquitin-protein ligase TRIM13) destabilizes MDM2 by polyubiquitination.
  Evidence (PMID 21333377; Homo sapiens, HEK-293 cell): Here, we demonstrate that overexpression of RFP2 in cells induced apoptosis through proteasomal degradation of MDM2 and AKT. We observed that RFP2 formed a complex with MDM2, a negative regulator of the p53 tumor suppressor, and AKT, a regulator of apoptosis inhibition at the cellular level. Additionally, we found that the interaction of RFP2 with MDM2 and AKT resulted in ubiquitination and proteasomal degradation of MDM2 and AKT in vivo and in vitro.
- CDKN2A (Tumor suppressor ARF) down-regulates the activity of MDM2 by relocalization.
  Evidence (PMID 23416275; Homo sapiens): We propose that p14(arf) increases the binding of p53-mdm2 complexes to chromatin, thereby limiting the access of protein deacetylases to p53.
- CDKN2AIP (CDKN2A-interacting protein) represses the expression of MDM2 by transcriptional regulation (indirect).
  Evidence (PMID 18292944; Homo sapiens): Carf interacts with hdm2 and undergoes degradation by an hdm2-dependent proteasome pathway, and ii) it acts as a transcriptional repressor of hdm2.
- FEZF2 (Fez family zinc finger protein 2) represses the expression of MDM2 by transcriptional regulation (indirect).
  Evidence (PMID 23677067): FEZF2, a novel 3p14 tumor suppressor gene, represses oncogene EZH2 and MDM2 expression and is frequently methylated in nasopharyngeal carcinoma.
- TFAP4 (Transcription factor AP-4) represses the expression of MDM2 by transcriptional regulation (indirect).
  Evidence (PMID 19505873; Homo sapiens, HCT-116 cell): AP-4 Mediates E-box-dependent Complex Formation for Transcriptional Repression of HDM2
- Cullin 1-RBX1-Skp1 (complex: RBX1, SKP1, CUL1) destabilizes MDM2 by ubiquitination.
  Evidence (PMID 31138683; Homo sapiens, breast cancer cell line): SCFFBXO22 targets HDM2 for degradation and modulates breast cancer cell invasion and metastasis we discovered Skp1-Cullin 1-FBXO22-ROC1 (SCFFBXO22) as the most dominating HDM2 E3 ubiquitin ligase from human proteome. The results of protein decay rate analysis, ubiquitination, siRNA-mediated silencing, and coimmunoprecipitation experiments support a hypothesis that FBXO22 targets cellular HDM2 for ubiquitin-dependent degradation.
- FBXO22 (F-box only protein 22) destabilizes MDM2 by ubiquitination.
  Evidence (PMID 31138683; Homo sapiens, breast cancer cell line): SCFFBXO22 targets HDM2 for degradation and modulates breast cancer cell invasion and metastasis we discovered Skp1-Cullin 1-FBXO22-ROC1 (SCFFBXO22) as the most dominating HDM2 E3 ubiquitin ligase from human proteome. The results of protein decay rate analysis, ubiquitination, siRNA-mediated silencing, and coimmunoprecipitation experiments support a hypothesis that FBXO22 targets cellular HDM2 for ubiquitin-dependent degradation.
- NAT10 (RNA cytidine acetyltransferase) destabilizes MDM2 by ubiquitination.
  Evidence (PMID 26882543; Homo sapiens, NCI-H1299 cell): NAT10 acetylates p53 at K120 and stabilizes p53 by counteracting Mdm2 action. In addition, NAT10 promotes Mdm2 degradation with its intrinsic E3 ligase activity.